EC 6.4.1.5: geranoyl-CoA carboxylase (BRENDA)
BRENDA pathways: leucine metabolism
KEGG pathways: Biosynthesis of secondary metabolites; Geraniol degradation; Valine, leucine and isoleucine degradation
MetaCyc pathways: L-leucine degradation I; cis-geranyl-CoA degradation

Hector, M.L.; fall, R.R. Multiple acyl-coenzyme A carboxylases in Pseudomonas citronellolis (1976), Biochemistry, 15, 3465-3472.
Organisms: Pseudomonas citronellolis
Substrates and products: ATP + geranoyl-CoA + HCO3- -> ADP + phosphate + 3-(4-methylpent-3-en-1-yl)pent-2-enedioyl-CoA
Source tissue: culture condition:geranoic acid-induced cell

Fall, R.R. 3-Methylcrotonyl-CoA and geranyl-CoA carboxylases from Pseudomonas citronellolis (1981), Methods Enzymol., 71, 791-799.
Organisms: Pseudomonas citronellolis
Substrates and products: ATP + 3-methylcrotonyl-CoA + HCO3- -> ? (4-8% of the activity relative to (Z)-geranoyl-CoA); ATP + ethylcrotonyl-CoA + HCO3- -> ? (cis-ethylcrotonyl-CoA and trans-ethylcrotonyl-CoA); ATP + farnesyl-CoA + HCO3- -> ? (36% of the activity relative to (Z)-geranoyl-CoA); ATP + geranoyl-CoA + HCO3- -> ADP + phosphate + 3-(4-methylpent-3-en-1-yl)pent-2-enedioyl-CoA ((Z)-geranoyl-CoA, no activity with (E)-geranoyl-CoA); the enzyme utilizes 5-15-carbon acyl-CoA substrates
Cofactors: biotin (enzyme contains 1 mol of biotin per 148000-157000 g of protein)
Specific activity: 8.38 µmol/min/mg
Subunits: octamer (4 * 63000 + 4 * 75000, biotin-containing subunits, SDS-PAGE)
Molecular weight: 63000 Da (4 * 63000 + 4 * 75000, biotin-containing subunits, SDS-PAGE); 75000 Da (4 * 63000 + 4 * 75000, biotin-containing subunits, SDS-PAGE); 520000-580000 Da (gel filtration, native PAGE)
Thermal stability: 60 °C (50% loss of activity after 1 min)
Storage: -80°C, stable for several months

Fall, R.R.; Hector, M.L. Acyl-coenzyme A carboxylases. Homologous 3-methylcrotonyl-CoA and geranyl-CoA carboxylase from Pseudomonas citronellolis (1977), Biochemistry, 16, 4000-4005.
Organisms: Pseudomonas citronellolis
Substrates and products: ATP + geranoyl-CoA + HCO3- -> ADP + phosphate + 3-(4-methylpent-3-en-1-yl)pent-2-enedioyl-CoA; ATP-dependent carboxylation of d-biotin at 3-5% the rate of geranoyl-CoA carboxylation
Cofactors: biotin (enzyme contains 1 mol of biotin per 148000-157000 g of protein)
Inhibitors (-): Avidin (irreversible)
Specific activity: 8.38 µmol/min/mg
Subunits: octamer (4 * 63000 + 4 * 75000, biotin-containing subunits, SDS-PAGE)
Molecular weight: 63000 Da (4 * 63000 + 4 * 75000, biotin-containing subunits, SDS-PAGE); 75000 Da (4 * 63000 + 4 * 75000, biotin-containing subunits, SDS-PAGE); 520000-580000 Da (gel filtration, native PAGE)
Storage: -80°C, stable for several months

Hector, M.L.; Fall, R.R. Evidence for distinct 3-methylcrotonyl-CoA and geranyl-CoA carboxylases in Pseudomonas citronellolis (1976), Biochem. Biophys. Res. Commun., 71, 746-753.
Organisms: Pseudomonas citronellolis
Substrates and products: ATP + geranoyl-CoA + HCO3- -> ADP + phosphate + 3-(4-methylpent-3-en-1-yl)pent-2-enedioyl-CoA

Seubert, W.; Fass, E.; Remberger, U. Untersuchungen über den bakteriellen Abbau von Isoprenoiden. III. Reinigung und Eigenschaften der Geranylcarboxylase (1963), Biochem. Z., 338, 265-275.
Organisms: Pseudomonas citronellolis
Natural substrates and products: ATP + geranoyl-CoA + HCO3- -> ? (geranoyl-CoA carboxylase initiates the degradation of the branched carbon skeleton of geraniol, citronellol and farnesol)
Substrates and products: ATP + dimethylacryl-CoA + HCO3- -> ?; ATP + farnesyl-CoA + HCO3- -> ?; ATP + geranoyl-CoA + HCO3- -> ADP + phosphate + 3-(4-methylpent-3-en-1-yl)pent-2-enedioyl-CoA
Cofactors: biotin (prosthetic group)
Inhibitors (-): Avidin
Storage: -20°C, protein suspension with 60% saturation of NH4+, stable for several weeks

Cantwell, S.G.; Lau, E.P.; Watt, D.S.; Fall, R.R. Biodegradation of acyclic isoprenoids by Pseudomonas species (1978), J. Bacteriol., 135, 324-333.
Organisms: Pseudomonas aeruginosa, Pseudomonas citronellolis, Pseudomonas mendocina
Protein: inducible enzyme [Pseudomonas aeruginosa, Pseudomonas citronellolis, Pseudomonas mendocina]
Natural substrates and products: ATP + geranoyl-CoA + HCO3- -> ? (one of the unique enzymes in the isoprenol degradative pathway) [Pseudomonas aeruginosa, Pseudomonas citronellolis, Pseudomonas mendocina]
Substrates and products: ATP + geranoyl-CoA + HCO3- -> ADP + phosphate + 3-(4-methylpent-3-en-1-yl)pent-2-enedioyl-CoA [Pseudomonas citronellolis]

Guan, X.; Diez, T.; Prasad, T.K.; Nikolau, B.J.; Wurtele, E.S. Geranoyl-CoA carboxylase: a novel biotin-containing enzyme in plants (1999), Arch. Biochem. Biophys., 362, 12-21.
Organisms: Daucus carota, Glycine max, Zea mays
Natural substrates and products: ATP + geranoyl-CoA + HCO3- -> ADP + phosphate + 3-(4-methylpent-3-en-1-yl)pent-2-enedioyl-CoA (plays an important role in isoprenoid catabolism) [Zea mays, Glycine max, Daucus carota]
Substrates and products: ATP + geranoyl-CoA + HCO3- -> ADP + phosphate + 3-(4-methylpent-3-en-1-yl)pent-2-enedioyl-CoA (ATP-dependent carboxylation of the methyl group that is proximal to the carboxyl end of geranoyl-CoA; product: formation of gamma-carboxygeranoyl-CoA) [Zea mays, Glycine max, Daucus carota]; not: methylcrotonyl-CoA [Zea mays]
Cofactors: biotin (biotin-dependent enzyme) [Zea mays, Glycine max, Daucus carota]
Metals and ions: Mg2+ (absolute requirement) [Zea mays]
Inhibitors (-): Avidin (complete inhibition, prevented by incubation of avidin with biotin prior to its addition) [Zea mays]
KM: 0.0084 mM for ATP [Zea mays]; 0.064 mM for geranoyl-CoA [Zea mays]; 0.58 mM for HCO3- [Zea mays]
Specific activity: specific activities in different developing embryos, effect of cotyledon development and cell growth on GCCase activity [Daucus carota]; specific activities in several tissues of 4 and 15 days old seedlings [Glycine max]; specific activities in several tissues of 7 days old seedlings [Zea mays]; 0.138 µmol/min/mg [Zea mays]
Localisation: plastid [Zea mays]; plastid (84% of GCCase activity is recovered in plastids) [Daucus carota]
Subunits: x * 122000, biotin-containing subunit, SDS-PAGE, Western blot analysis [Zea mays]
Molecular weight: 122000 Da (x * 122000, biotin-containing subunit, SDS-PAGE, Western blot analysis) [Zea mays]
pH optimum: 8.3 [Zea mays]
pH range: active over a broad pH-range [Zea mays]
Purification: 184fold, from leaves [Zea mays]
Names used: GCCase [Zea mays, Glycine max, Daucus carota]

Nikolau, B.J.; Ohlrogge, J.B.; Wurtele, E.S. Plant biotin-containing carboxylases (2003), Arch. Biochem. Biophys., 414, 211-222.
Organisms: Pseudomonas sp., Zea mays
Natural substrates and products: may be involved in isoprenoid metabolism, catabolism of acyclic isoprenoids [Zea mays, Pseudomonas sp.]
Substrates and products: ATP + geranoyl-CoA + HCO3- -> ADP + phosphate + 3-(4-methylpent-3-en-1-yl)pent-2-enedioyl-CoA (two-step reaction, ATP-dependent carboxylation of the methyl group that is proximal to the carboxyl end of geranoyl-CoA, domain structure; product: formation of gamma-carboxygeranoyl-CoA) [Zea mays, Pseudomonas sp.]
Cofactors: biotin (biotin-dependent enzyme) [Zea mays]; biotin (biotin-dependent enzyme, only the 75 kDa subunit is biotinylated) [Pseudomonas sp.]
KM: 0.008 mM for ATP [Zea mays]; 0.064 mM for geranoyl-CoA [Zea mays]; 0.6 mM for HCO3- [Zea mays]
Localisation: plastid [Zea mays]
Subunits: x * 75000 + x * 63000, only the larger subunit is biotinylated [Pseudomonas sp.]; biotin-containing subunit of 122 kDa [Zea mays]
Molecular weight: 63000 Da (x * 75000 + x * 63000, only the larger subunit is biotinylated) [Pseudomonas sp.]; 75000 Da (x * 75000 + x * 63000, only the larger subunit is biotinylated) [Pseudomonas sp.]; 550000 Da (about) [Pseudomonas sp.]
Names used: GCCase [Zea mays, Pseudomonas sp.]

Diaz-Perez, A.L.; Zavala-Hernandez, A.N.; Cervantes, C.; Campos-Garcia, J. The gnyRDBHAL cluster is involved in acyclic isoprenoid degradation in Pseudomonas aeruginosa (2004), Appl. Environ. Microbiol., 70, 5102-5110.
Organisms: Pseudomonas aeruginosa
Natural substrates and products: ATP + geranoyl-CoA + HCO3- -> ADP + phosphate + 3-(4-methylpent-3-en-1-yl)pent-2-enedioyl-CoA (involved in isoprenoid catabolism)
Substrates and products: ATP + geranoyl-CoA + HCO3- -> ADP + phosphate + 3-(4-methylpent-3-en-1-yl)pent-2-enedioyl-CoA

Hoschle, B.; Gnau, V.; Jendrossek, D. Methylcrotonyl-CoA and geranyl-CoA carboxylases are involved in leucine/isovalerate utilization (Liu) and acyclic terpene utilization (Atu), and are encoded by liuB/liuD and atuC/atuF, in Pseudomonas aeruginosa (2005), Microbiology, 151, 3649-3656.
Organisms: Pseudomonas aeruginosa, Pseudomonas aeruginosa PAo1 Smr ins-atuF
Natural substrates and products: ATP + geranoyl-CoA + HCO3- -> ADP + phosphate + 3-(4-methylpent-3-en-1-yl)pent-2-enedioyl-CoA (the enzyme is involved in leucine/isovalerate utilization and acyclic terpene utilization) [Pseudomonas aeruginosa, Pseudomonas aeruginosa PAo1 Smr ins-atuF]

Aguilar, J.A.; Zavala, A.N.; Diaz-Perez, C.; Cervantes, C.; Diaz-Perez, A.L.; Campos-Garcia, J. The atu and liu clusters are involved in the catabolic pathways for acyclic monoterpenes and leucine in Pseudomonas aeruginosa (2006), Appl. Environ. Microbiol., 72, 2070-2079.
Organisms: Pseudomonas aeruginosa
Natural substrates and products: geranyl-CoA carboxylase encoded by the atuF gene is induced by citronellol

Foerster-Fromme, K.; Hoeschle, B.; Mack, C.; Bott, M.; Armbruster, W.; Jendrossek, D. Identification of genes and proteins necessary for catabolism of acyclic terpenes and leucine/isovalerate in Pseudomonas aeruginosa (2006), Appl. Environ. Microbiol., 72, 4819-4828.
Organisms: Pseudomonas aeruginosa
Natural substrates and products: ATP + geranoyl-CoA + HCO3- -> ADP + phosphate + 3-(4-methylpent-3-en-1-yl)pent-2-enedioyl-CoA (geranyl-coenzyme A (CoA)-carboxylase and methylcrotonyl-CoA-carboxylase are characteristic enzymes of the catabolic pathway of acyclic terpenes (citronellol and geraniol) and of saturated methyl-branched compounds, such as leucine or isovalerate, respectively)
Names used: AtuC/AtuF; Gcase

Aguilar, J.A.; Diaz-Perez, C.; Diaz-Perez, A.L.; Rodriguez-Zavala, J.S.; Nikolau, B.J.; Campos-Garcia, J. Substrate specificity of the 3-methylcrotonyl coenzyme A (CoA) and geranyl-CoA carboxylases from Pseudomonas aeruginosa (2008), J. Bacteriol., 190, 4888-4893.
Organisms: Pseudomonas aeruginosa
Natural substrates and products: the enzymatic properties suggest that geranoyl-CoA carboxylase may substitute for 3-methylcrotonyl-CoA carboxylase in leucine catabolism and that both enzymes play important roles in the leucine and acyclic terpene catabolic pathways
Substrates and products: ATP + 3-methylcrotonyl-CoA + HCO3- -> ADP + phosphate + 3-methylglutaconyl-CoA (geranoyl-CoA is preferred over 3-methylcrotonyl-CoA as substrate); ATP + geranoyl-CoA + HCO3- -> ADP + phosphate + 3-(4-methylpent-3-en-1-yl)pent-2-enedioyl-CoA (geranoyl-CoA is preferred over 3-methylcrotonyl-CoA as substrate)
KM: GCCase shows sigmoidal kinetic behavior for geranoyl-CoA and bicarbonate but shows Michaelis-Menten kinetics for 3-methylcrotonyl-CoA and the cosubstrate ATP. The apparent K0.5 values of GCCase are 8.8 microM and 1.2 microM for geranoyl-CoA and bicarbonate, respectively; 0.01 mM for ATP (pH 8.5, 37°C); 0.014 mM for 3-methylcrotonyl-CoA (pH 8.5, 37°C)
Subunits: x * 74000, biotinylated subunit AtuF, x * 63000, subunit AtuC
Molecular weight: 63000 Da (x * 74000, biotinylated subunit AtuF, x * 63000, subunit AtuC); 74000 Da (x * 74000, biotinylated subunit AtuF, x * 63000, subunit AtuC)
pH optimum: 8.5
Temperature optimum: 37 °C
Cloning: expression in Escherichia coli
Purification: reconstitution of functional enzyme after coexpression and copurification of the subunit genes AtuC and AtuF
Renaturation: reconstitution of functional enzyme after coexpression and copurification of the subunit genes AtuC and AtuF

Jurado, A.; Huang, C.; Zhang, X.; Zhou, Z.; Tong, L. Structure and substrate selectivity of the 750-kDa alpha6beta6 holoenzyme of geranyl-CoA carboxylase (2015), Nat. Commun., 6, 8986 .
Organisms: Pseudomonas aeruginosa, Pseudomonas aeruginosa DSM 22644, Pseudomonas fluorescens
Protein: atuC (Q9HZV9) (beta subunit AtuC) [Pseudomonas aeruginosa, Pseudomonas aeruginosa DSM 22644]
Crystal structure: structure of the 750-kDa alpha6beta6 holoenzyme and comparison with 3-methylcrotonyl-CoA carboxylase, EC 6.4.1.4. Structural differences in the active site region of both enzymes explain their distinct substrate preferences and support two distinct lineages of biotin-dependent acyl-CoA carboxylases, one carboxylating the alpha carbon of a saturated organic acid and the other carboxylating the gamma carbon of an alpha-beta unsaturated acid. A glycine residue in geranyl-CoA carboxylase is replaced by phenylalanine in 3-methylcrotonyl-CoA carboxylase, which blocks access by the larger geranyl-CoA substrate [Pseudomonas fluorescens]; structure of the hexamer of the beta-subunit, to 2.4 A resolution [Pseudomonas aeruginosa]
Names used: AtuC [Pseudomonas fluorescens, Pseudomonas aeruginosa]